A compound

Properties:
Formula: C44H55CoN4O16
Exact mass: 954.2945
Mol weight: 954.86

Reactions:
Cobalt-precorrin 6 + NADH + H+ <=> this compound + NAD+ (R05812, EC 1.3.1.106)
this compound + 2 S-Adenosyl-L-methionine <=> Cobalt-precorrin 8 + 2 S-Adenosyl-L-homocysteine + CO2 (R05813)
this compound + S-Adenosyl-L-methionine <=> Cobalt-precorrin 7 + S-Adenosyl-L-homocysteine + CO2 (R07774, EC 2.1.1.196)

Pathways:
Porphyrin metabolism (map00860)
Metabolic pathways (map01100)
Biosynthesis of cofactors (map01240)

Modules:
Cobalamin biosynthesis, anaerobic, uroporphyrinogen III => sirohydrochlorin => cobyrinate a,c-diamide (M00924)

The compound described above: Cobalt-dihydro-precorrin 6
KEGG compound C11543
Also called: Cobalt-precorrin 6B

Cross-references:
PubChem: 13710
ChEBI: 3789
